Possible Homo sapiens genes, matched automatically to the figure's text: PAEP

Caption: The y-axis was relative abundance which was calculated by normalization of peak area of each metabolite to internal standard, and each value represented mean value of two independent replicates.
Paper: Biosynthesis of Taxadiene in Saccharomyces cerevisiae : Selection of Geranylgeranyl Diphosphate Synthase Directed by a Computer-Aided Docking Strategy. Ming-zhu Ding, et al. PLoS One. 2014;9(10):e109348. PMC4190181, F5
Pathway figure: Biosynthesis of Taxadiene in Saccharomyces cerevisiae : Selection of Geranylgeranyl Diphosphate Synthase Directed by a Computer-Aided Docking Strategy
